S-adenosylmethioninamine biosynthesis in Hamiltonella defensa subsp. Acyrthosiphon pisum (strain 5AT)

Class: Amine and polyamine biosynthesis

Sub-pathway: S-adenosylmethioninamine from S-adenosyl-L-methionine
Step 1 of 1: S-adenosylmethionine decarboxylase proenzyme, gene speD (HDEF_0511), UniProt C4K3X2, EC 4.1.1.50
  S-adenosyl-L-methionine + H(+) = S-adenosyl 3-(methylsulfanyl)propylamine + CO2 [RHEA:15981]
  Cofactors: pyruvate
  Function: Catalyzes the decarboxylation of S-adenosylmethionine to S-adenosylmethioninamine (dcAdoMet), the propylamine donor required for the synthesis of the polyamines spermine and spermidine from the diamine putrescine.
  Evidence for the pathway: by sequence model
